Organism: Homo sapiens
Source: CollecTRI2 (part 1 of 2)
Regulator class: candidate transcription cofactor
Content: signed links from curated resources and from text mining of abstracts (ExTRI2); counts in brackets are statements of an increase or a decrease

Activated targets (601):
- HOTAIR: ExTRI2; PMID 25296969, 25385164
- PTPN3: ExTRI2 (3 up, 0 down); PMID 8626139
- CDC6: ExTRI2; PMID 18332872
- GSTP1: ExTRI2; PMID 25467193, 36765720
- KDR: ExTRI2; PMID 14988518, 28533703
- FGF1: ExTRI2; PMID 19956838
- POU4F1: ExTRI2; PMID 32988584
- NUP62: ExTRI2; PMID 27308451, 23134379
- QPRT: ExTRI2; PMID 37723185
- MTDH (metadherin): ExTRI2 (2 up, 1 down); PMID 31490377, 25417825
- MYC (MYC proto-oncogene, bHLH transcription factor): ExTRI2 (17 up, 4 down); PMID 34361688, 25683269, 14724563, 11278558, 10763821, 28921051, 20840765, 16166331 and 15 more
- HMGB1: ExTRI2; PMID 26922571
- KCTD15: ExTRI2; PMID 35328144
- PRKCG: ExTRI2 (2 up, 0 down); PMID 20565902, 19847364
- NHERF1 (NHERF family PDZ scaffold protein 1): ExTRI2; PMID 28235801, 23397229
- TNFRSF10B: ExTRI2 (2 up, 1 down); PMID 24453000, 16023111, 17512128
- PIN1 (peptidylprolyl cis/trans isomerase, NIMA-interacting 1): ExTRI2 (4 up, 0 down); PMID 12101225, 19269830, 12571275, 20932746
- HK1: ExTRI2 (4 up, 0 down); PMID 37079118
- SLC7A11: ExTRI2; PMID 26567138, 34986341
- MMP13: ExTRI2 (4 up, 0 down); PMID 20043086, 26669540, 25510449
- CCR7: ExTRI2; PMID 28451459
- PNCK: ExTRI2 (2 up, 0 down); PMID 25773930, 11034105
- BTC: ExTRI2; PMID 34868360
- CACNA1H: ExTRI2; PMID 27034617
- CASC3: ExTRI2; PMID 18332872
- GLI1: ExTRI2 (2 up, 0 down); PMID 29321573, 26526577, 25435423
- RBM3: ExTRI2; PMID 30275857
- ATG9A: ExTRI2 (2 up, 0 down); PMID 27265029, 27050377
- CD47 (CD47 molecule): ExTRI2; PMID 32929084
- DHCR24: ExTRI2; PMID 32713162
- DDIT3: ExTRI2 (3 up, 1 down); PMID 19754954, 12082616
- FOS: ExTRI2; PMID 30611309, 7532277
- MAPK3: ExTRI2 (4 up, 0 down); PMID 20837468, 11175341, 32495860, 16113101, 31238530
- HUNK: ExTRI2 (3 up, 0 down); PMID 21393859, 28189783, 36551828
- ITGA2: ExTRI2; PMID 20840765
- DNAJC9: ExTRI2; PMID 37422538
- LEPR: ExTRI2 (2 up, 0 down); PMID 19156569
- TAGLN: ExTRI2; PMID 20840765
- SPP1: ExTRI2 (5 up, 0 down); PMID 34634565, 24440093, 24260046, 20514464
- DSCAM-AS1: ExTRI2 (3 up, 0 down); PMID 33012018, 32503257
- FOXP3: ExTRI2 (2 up, 0 down); PMID 37766222, 18685848
- EFNA3: ExTRI2; PMID 33977106
- HECTD3: ExTRI2 (3 up, 0 down); PMID 28989055
- GPC1: ExTRI2; PMID 24792576
- ADAMTS20: ExTRI2; PMID 29860265
- TOP2A: ExTRI2 (15 up, 3 down); PMID 9563896, 24092808, 11498399, 20100636, 11410482, 18258981, 11454672, 12755489 and 26 more
- ATF4: ExTRI2 (3 up, 0 down); PMID 31064130
- MMP2: ExTRI2 (13 up, 0 down); PMID 23318431, 36988316, 16450376, 21757288, 19182722, 24144028, 16958676, 16320112 and 5 more
- PPARG: ExTRI2 (5 up, 1 down); PMID 12912973, 19782152, 16505105
- LONP1: ExTRI2; PMID 12372343
- BGN: ExTRI2 (2 up, 3 down); PMID 22582394, 35529675, 29632715
- BRIP1: ExTRI2; PMID 18345034
- PIK3R1: ExTRI2; PMID 12754302, 26719032, 1351056, 1334406
- MIR221: ExTRI2; PMID 18708351
- MTOR: ExTRI2 (6 up, 2 down); PMID 22229414, 34855092, 20961652, 24453000, 18174256, 31656036, 22335412, 19055754 and 3 more
- PSME2: ExTRI2; PMID 36583022
- S100A11: ExTRI2; PMID 21674799
- MGAT5: ExTRI2 (5 up, 0 down); PMID 9798679
- EPSTI1: ExTRI2; PMID 36059813
- AHR: ExTRI2 (5 up, 0 down); PMID 23196063, 29501698, 36292946
- MIR130A: ExTRI2; PMID 33818020
- ITGB5: ExTRI2; PMID 32395495
- DUSP6: ExTRI2 (3 up, 0 down); PMID 20413845, 33249692, 26859151, 31238530
- PON2: ExTRI2; PMID 36897549
- NTRK2: ExTRI2; PMID 28446206
- LPL: ExTRI2; PMID 24056965
- NOS3 (nitric oxide synthase 3): ExTRI2 (2 up, 0 down); PMID 23382327, 34039018
- RB1 (RB transcriptional corepressor 1): ExTRI2; PMID 29326029, 34607757
- PIK3CA: ExTRI2 (3 up, 1 down); PMID 22912742, 26640141, 30288002, 35450798, 30535550, 28240010, 18376308
- IGF2: ExTRI2; PMID 27546618
- PRLR: ExTRI2 (2 up, 1 down); PMID 32116231, 18316598
- OXTR: ExTRI2 (2 up, 0 down); PMID 34414895, 34099636
- PLPP2: ExTRI2; PMID 35966578
- NPAT: ExTRI2; PMID 16861913
- FLG: ExTRI2; PMID 38134557
- RELB: ExTRI2; PMID 19373868
- TAS2R63P: ExTRI2; PMID 21368164
- FMNL1: ExTRI2; PMID 36124068
- MFN1: ExTRI2; PMID 36328292
- RARA: ExTRI2 (2 up, 0 down); PMID 18332872, 20100636, 30123134, 31209793, 22552811
- TGFB2: ExTRI2; PMID 25542862
- GRPR (gastrin releasing peptide receptor): ExTRI2 (2 up, 0 down); PMID 10359206
- ROR1: ExTRI2; PMID 31085100
- UCHL1 (ubiquitin C-terminal hydrolase L1): ExTRI2 (3 up, 0 down); PMID 33718207
- UGDH: ExTRI2; PMID 33572239
- LASP1: ExTRI2; PMID 22552811, 31209793
- EGR2: ExTRI2; PMID 28636612
- CAST: ExTRI2 (3 up, 0 down); PMID 23707532
- GRB7: ExTRI2 (6 up, 2 down); PMID 20126311, 20622016, 22584052, 20100636, 26945445, 8988034, 32595827, 12888924 and 2 more
- IRS2: ExTRI2; PMID 21897861
- MCAM: ExTRI2; PMID 35012489
- EFNA4: ExTRI2; PMID 33977106
- PLAU: ExTRI2 (17 up, 1 down); PMID 7653995, 20043086, 11489825, 12174885, 15247985, 25970488, 16963728, 21559600 and 2 more
- HMOX1: ExTRI2 (2 up, 0 down); PMID 25467193
- MIR222: ExTRI2 (3 up, 0 down); PMID 18708351, 29679553, 33923732
- GSDMB: ExTRI2 (3 up, 0 down); PMID 37587833, 35281099, 27462779, 36163066
- GZMB: ExTRI2; PMID 28879551
- RAD51C (RAD51 paralog C): ExTRI2; PMID 29731842
- SOD2: ExTRI2; PMID 19373868
- WBP2: ExTRI2; PMID 30593516
- SPINT2: ExTRI2; PMID 17255277
- KLK8 (kallikrein related peptidase 8): ExTRI2; PMID 26099606
- CYP19A1: ExTRI2 (5 up, 1 down); PMID 19800002, 16707480, 19190349, 12839940, 23453006, 27893427
- KLF5 (KLF transcription factor 5): ExTRI2; PMID 15609325
- ADAM10: ExTRI2; PMID 24952873
- ETV4: ExTRI2 (8 up, 2 down); PMID 9467955, 16786139, 9380403, 16406575, 9052761, 15235125, 8895512
- CDK12: ExTRI2; PMID 31468695, 31209793
- GSTM3: ExTRI2; PMID 30054830
- SERPINA1: ExTRI2; PMID 26158350
- KYNU: ExTRI2; PMID 33109232
- TFF1 (trefoil factor 1): ExTRI2; PMID 16166331, 16467117
- TNS4: ExTRI2; PMID 17643115
- JUN: ExTRI2 (4 up, 0 down); PMID 21384344, 23505039, 31452820, 30611309, 23592719, 15634453
- SDC1: ExTRI2; PMID 24045542
- LGALS3: ExTRI2; PMID 35599381
- MMP11: ExTRI2; PMID 34775491
- IL4: ExTRI2; PMID 25204776
- MMP1: ExTRI2 (9 up, 3 down); PMID 11593430, 35834632, 18851945, 22627808, 20460098, 24820961
- LCN2: ExTRI2 (7 up, 1 down); PMID 19951994, 24240113, 19887608, 23200669, 38192518
- WNT4: ExTRI2; PMID 8180133
- KIF11: ExTRI2; PMID 33613109
- S100A8: ExTRI2 (2 up, 0 down); PMID 38093319, 35633393
- NBN: ExTRI2; PMID 33813384, 29535130
- VIM (vimentin): ExTRI2 (3 up, 1 down); PMID 8604395, 16012712, 17283144, 19022565
- POU3F1: ExTRI2; PMID 28636612
- CALB2: ExTRI2; PMID 21320859
- SLC2A1: ExTRI2; PMID 25239452
- HRH1: ExTRI2; PMID 29548821
- SEMA3C: ExTRI2; PMID 15609325
- ATP2B2: ExTRI2; PMID 28369073
- MIEN1: ExTRI2; PMID 20628393
- CTNNAL1: ExTRI2; PMID 22193974
- AKT2: ExTRI2 (2 up, 0 down); PMID 21932427, 12032855
- MMP9: ExTRI2 (21 up, 1 down); PMID 19022565, 17651959, 25970488, 22627808, 16450376, 27727280, 24144028, 22030137 and 10 more
- CASC2: ExTRI2; PMID 35034894
- ATM: ExTRI2 (2 up, 0 down); PMID 25881002, 27308589
- VTCN1: ExTRI2; PMID 32966956
- BCRP1: ExTRI2; PMID 26054673
- WEE1: ExTRI2 (2 up, 0 down); PMID 28335434
- TWIST1: ExTRI2 (4 up, 1 down); PMID 31934304, 34830027, 34634565
- TFRC: ExTRI2; PMID 10762642
- CEACAM3: ExTRI2 (2 up, 0 down); PMID 34621407, 26207909, 20584694
- KIF2A: ExTRI2; PMID 24950762
- COPS5: ExTRI2 (9 up, 0 down); PMID 17914096, 18246048
- HMGA1: ExTRI2; PMID 25572132
- PRL: ExTRI2 (5 up, 0 down); PMID 21106881, 28520590, 25375038, 20023245
- FAS: ExTRI2 (6 up, 0 down); PMID 15172638, 17182072, 18022396, 16247515, 23065756
- CXCL13: ExTRI2; PMID 22607768
- FUT4: ExTRI2; PMID 32342276
- S100A7 (S100 calcium binding protein A7): ExTRI2; PMID 36598637
- DDX19A: ExTRI2; PMID 30959742
- PAQR7 (progestin and adipoQ receptor family member 7): ExTRI2; PMID 22496908
- PRDM16: ExTRI2; PMID 37060825
- CDK2: ExTRI2 (5 up, 0 down); PMID 16861913, 11439332, 12700233, 21787752, 18719096, 15382077
- ATG12: ExTRI2 (3 up, 0 down); PMID 33801244, 23307622
- IL21: ExTRI2; PMID 26744522
- CEBPB: ExTRI2; PMID 11500913
- GP2: ExTRI2; PMID 1713661, 11745441, 27589688
- ABCB1: ExTRI2 (5 up, 0 down); PMID 15784621, 22389470, 26054673, 31183434, 36880347, 23174593, 36765720
- CMIP (c-Maf inducing protein): ExTRI2; PMID 31822364
- TNNI3: ExTRI2; PMID 19801490
- YAP1: ExTRI2 (3 up, 1 down); PMID 33046882, 24356468, 37894401, 31085100, 27601049
- PRKCA: ExTRI2 (5 up, 0 down); PMID 30622337, 16407820, 26350262
- CYP3A4: ExTRI2; PMID 25467193
- UBE2C: ExTRI2 (2 up, 0 down); PMID 17933517, 32039034
- RPS6KB1: ExTRI2 (5 up, 0 down); PMID 28877935, 20961652, 26977878, 16489002
- TMBIM6: ExTRI2; PMID 20068093
- AIFM2: ExTRI2; PMID 34668628
- STAT3 (signal transducer and activator of transcription 3): ExTRI2 (12 up, 0 down); PMID 32591879, 27815936, 10508495, 22484976, 14586404, 27535706, 11940572, 26755645 and 4 more
- UBR5: ExTRI2; PMID 32509382
- CSN2: ExTRI2; PMID 2196443
- ITGA3: ExTRI2; PMID 20840765
- CSF1: ExTRI2 (2 up, 0 down); PMID 29946467
- ITGB6: ExTRI2 (2 up, 0 down); PMID 27184932
- GLS: ExTRI2 (5 up, 0 down); PMID 24122876, 37434399, 23507704
- MRPL13: ExTRI2; PMID 34868337
- CD68: ExTRI2; PMID 38001890
- PMAIP1: ExTRI2; PMID 25143433
- NF1: ExTRI2; PMID 18927496
- LAMP1: ExTRI2; PMID 25655677
- RB1CC1: ExTRI2; PMID 23816254
- CDK4: ExTRI2 (2 up, 0 down); PMID 21787752, 27553713
- MAP2K3: ExTRI2; PMID 20840765
- AKT1: ExTRI2 (94 up, 10 down); PMID 18535289, 22218925, 23856074, 19638583, 14647146, 17914091, 18701712, 15634518 and 101 more
- LYPD3: ExTRI2 (2 up, 0 down); PMID 23918676
- PARD3: ExTRI2; PMID 22193974
- STARD10: ExTRI2 (2 up, 0 down); PMID 30611309
- MUC5AC: ExTRI2; PMID 22944276
- FTH1: ExTRI2; PMID 21674799
- XPC: ExTRI2; PMID 22038723
- VEGFA: ExTRI2 (71 up, 8 down); PMID 15582599, 12607595, 11359907, 17938260, 21729666, 21325276, 12883692, 15302997 and 57 more
- TOB1: ExTRI2; PMID 19491269
- TNFRSF12A: ExTRI2 (6 up, 0 down); PMID 23378579, 23300011, 18505918, 25239934
- CCL2: ExTRI2 (4 up, 1 down); PMID 36674955, 30546951, 16428490, 25744294
- CD274: ExTRI2 (22 up, 12 down); PMID 28341875, 28910818, 34944780, 37324014, 34666670, 33100329, 34249433, 28969039 and 30 more
- IHH: ExTRI2; PMID 25435423
- JAM2 (junctional adhesion molecule 2): ExTRI2; PMID 22193974
- PECAM1: ExTRI2; PMID 20885895
- FABP4: ExTRI2; PMID 26640797
- CDKN2A: ExTRI2 (4 up, 1 down); PMID 15318938, 24334679, 37060825, 17575133, 12810676, 12239620
- NCOA4 (nuclear receptor coactivator 4): ExTRI2; PMID 11561770
- IL2: ExTRI2 (3 up, 0 down); PMID 19787624, 37520880
- SOX18: ExTRI2; PMID 24065215
- ECM1: ExTRI2; PMID 22912742
- NRP1: ExTRI2 (2 up, 0 down); PMID 29953416, 31883395
- CKS1B: ExTRI2 (2 up, 0 down); PMID 19360356
- BCL2: ExTRI2 (16 up, 10 down); PMID 14724581, 18454859, 23856074, 18582466, 22912742, 16336351, 33514658, 12632082 and 20 more
- SREBF2: ExTRI2; PMID 34507952
- THEM4: ExTRI2; PMID 27447863
- PHF8 (PHD finger protein 8): ExTRI2; PMID 31923801
- GLDC: ExTRI2; PMID 24979213
- MIR95: ExTRI2; PMID 35111850
- VCAM1: ExTRI2; PMID 18655371
- HSP90B1: ExTRI2; PMID 31637425
- LMO4: ExTRI2; PMID 19648968
- IFNG: ExTRI2 (5 up, 0 down); PMID 34117114, 28879551, 21769423, 19331132, 28460461
- IL10: ExTRI2 (2 up, 0 down); PMID 18685848, 28879551
- TNFAIP2: ExTRI2; PMID 15609325
- TAAR1: ExTRI2; PMID 28409272
- ELF3: ExTRI2 (4 up, 0 down); PMID 12032832, 29050229, 38136267, 14767472
- IL5 (interleukin 5): ExTRI2; PMID 27272837
- MMP15: ExTRI2; PMID 27184932
- NEDD9: ExTRI2 (2 up, 0 down); PMID 20840765, 36831460
- NCAM1: ExTRI2; PMID 35780131, 38001890
- MIR1225: ExTRI2; PMID 25318895
- ADGRF1: ExTRI2; PMID 29574636, 34110646
- AMACR: ExTRI2; PMID 35998819
- NANOG: ExTRI2; PMID 22511343
- PAK1: ExTRI2; PMID 30955235, 19448398
- ARTN: ExTRI2; PMID 24737320
- GATA4: ExTRI2 (3 up, 0 down); PMID 19276186, 14743203
- ACTA2: ExTRI2 (5 up, 0 down); PMID 28881584
- BEX2: ExTRI2 (2 up, 0 down); PMID 21384344
- TLN2: ExTRI2; PMID 22829924
- HSPA1A: ExTRI2; PMID 20622894
- CDC20: ExTRI2; PMID 33499770, 32285914
- CSF2: ExTRI2; PMID 33941612
- MUC16: ExTRI2; PMID 14563447
- CNOT3: ExTRI2; PMID 37919290
- DMP1: ExTRI2 (2 up, 0 down); PMID 21062982, 22331460, 23045280
- FGFR2: ExTRI2; PMID 29786108, 35530644
- APLN: ExTRI2; PMID 33585032
- SHC1: ExTRI2 (3 up, 0 down); PMID 7784091, 22892392, 19360341, 9696394, 22328489
- PLAUR: ExTRI2; PMID 16407820, 34057113, 12174885
- NRF1: ExTRI2; PMID 30128822
- HAVCR2: ExTRI2; PMID 34097428
- DMTF1: ExTRI2; PMID 21062982
- E2F2: ExTRI2 (2 up, 0 down); PMID 25028721
- GSTA2: ExTRI2; PMID 25467193
- DSC2 (desmocollin 2): ExTRI2; PMID 36927383
- DCN: ExTRI2; PMID 29632715
- REG1A: ExTRI2; PMID 18781363
- CDK6: ExTRI2; PMID 21787752
- ACACA: ExTRI2 (3 up, 0 down); PMID 17631500
- HSPD1: ExTRI2; PMID 32601970
- PTK2B: ExTRI2 (5 up, 0 down); PMID 26084289, 26719032, 16367926, 14572154, 17563746, 28105244, 15862750
- CD86: ExTRI2 (2 up, 0 down); PMID 23055194
- BSG: ExTRI2 (3 up, 0 down); PMID 26718028
- DNPH1: ExTRI2 (2 up, 0 down); PMID 18726892
- RAB5A: ExTRI2; PMID 23291133
- PTPN1: ExTRI2 (6 up, 0 down); PMID 8626139, 19435911, 8097963, 17347513
- MSLN: ExTRI2 (4 up, 0 down); PMID 21793718, 37914528, 18288364, 36387279, 25776500
- HNRNPK: ExTRI2; PMID 11121407
- PRDM1: ExTRI2; PMID 28442738
- VEGFD: ExTRI2; PMID 16617567
- HSP90AA1: ExTRI2 (4 up, 1 down); PMID 20602789, 27791982, 24384723, 22510516, 27313682, 23228483, 23613388
- CUL1: ExTRI2; PMID 27312587
- SSBP2: ExTRI2; PMID 32745119
- SERPINE1: ExTRI2 (4 up, 1 down); PMID 11489825, 25506225, 34850767, 30838840
- RELN: ExTRI2 (3 up, 0 down); PMID 28210910
- MUC4: ExTRI2 (4 up, 3 down); PMID 27698002, 22326466, 22644656, 12495942, 15184872, 36889811, 25174601, 26035354
- HK2: ExTRI2 (5 up, 0 down); PMID 26893781, 37079118
- PGLS: ExTRI2; PMID 29682102
- RHOC (ras homolog family member C): ExTRI2 (2 up, 0 down); PMID 22378040, 19572130
- FXYD3: ExTRI2; PMID 21372379
- KISS1R (KISS1 receptor): ExTRI2; PMID 22741021, 35345369
- ALOX5: ExTRI2 (2 up, 0 down); PMID 33224971
- PXN: ExTRI2 (3 up, 0 down); PMID 33474679, 17319853
- ADRB2: ExTRI2 (6 up, 0 down); PMID 20237834, 26692570, 34980541, 26526356, 32229175
- UTRN (utrophin): ExTRI2; PMID 34680138
- RPS6KA3: ExTRI2 (2 up, 0 down); PMID 27535706
- SLC4A7: ExTRI2 (7 up, 0 down); PMID 24088818, 27609814, 20542029, 34219652, 22120673, 22927258
- TFF3: ExTRI2 (3 up, 3 down); PMID 24164280, 29088778
- LIN28A (lin-28 RNA binding posttranscriptional regulator A): ExTRI2; PMID 26149387, 32382417, 26944953, 22118463, 27494865
- MED1: ExTRI2 (2 up, 1 down); PMID 27966906, 35800368, 34389732
- EGFR: ExTRI2 (34 up, 16 down); PMID 26686087, 20956544, 15888451, 22912742, 10085130, 35524907, 19584234, 33260837 and 52 more
- STAT1: ExTRI2 (5 up, 0 down); PMID 22693070, 19360341, 28881584, 23592719, 22520071
- MAPK8: ExTRI2 (3 up, 0 down); PMID 27895401, 37560002, 20944115, 30520388
- MID1: ExTRI2; PMID 23623609
- MTCH2: ExTRI2; PMID 23623609
- MMP7: ExTRI2 (7 up, 1 down); PMID 18600430, 18411043, 37048701
- MAPK1: ExTRI2 (17 up, 1 down); PMID 21403841, 34361688, 20522955, 29734245, 20883766, 32495860, 26134228, 18097546 and 10 more
- LILRB2: ExTRI2; PMID 25360865
- HGF: ExTRI2; PMID 17967179
- TRAF3: ExTRI2; PMID 10667209
- TJP2: ExTRI2; PMID 22193974
- FYN: ExTRI2; PMID 14980517
- STAR: ExTRI2; PMID 36284301
- PRP4K: ExTRI2; PMID 25602630, 35281802
- NR3C1: ExTRI2; PMID 23816254
- GFRA1: ExTRI2; PMID 34668628
- POU5F1: ExTRI2 (2 up, 0 down); PMID 31550723, 22511343
- SMARCE1: ExTRI2; PMID 18332872
- PEBP1: ExTRI2; PMID 24123286
- CPNE1: ExTRI2 (2 up, 0 down); PMID 35790271
- CTNND1: ExTRI2; PMID 20595387
- ETV5: ExTRI2; PMID 36949068
- SLC4A4: ExTRI2; PMID 34219652
- EPHB1: ExTRI2 (3 up, 0 down); PMID 20565902, 18535289, 22503980
- STK11: ExTRI2; PMID 24280377
- BAG1: ExTRI2 (3 up, 0 down); PMID 20068093, 26958811
- SSTR5: ExTRI2; PMID 29180250
- JUP: ExTRI2; PMID 17283144
- NRG1: ExTRI2 (10 up, 0 down); PMID 8707884, 34531912, 34719109, 34385295, 27343990, 24177178, 30927244, 29059433 and 1 more
- EPHA7: ExTRI2; PMID 33977106
- ADAMTS8: ExTRI2; PMID 29860265
- ETV1: ExTRI2 (6 up, 0 down); PMID 12917345, 11593430, 14747462, 18726892, 22901226
- YBX1: ExTRI2 (4 up, 0 down); PMID 27391337, 22280939, 19284373, 18773210
- FBXW9: ExTRI2; PMID 36949068
- AXL: ExTRI2; PMID 35594351, 29719259, 19671800
- ZEB1: ExTRI2 (4 up, 0 down); PMID 27286256, 33087324, 31064130, 24994678
- PTPRF: ExTRI2; PMID 8097963
- SPHK1: ExTRI2 (3 up, 0 down); PMID 20516217
- FOXCUT: ExTRI2; PMID 34658347
- CLDN1: ExTRI2; PMID 27286256
- TXNRD1 (thioredoxin reductase 1): ExTRI2 (2 up, 0 down); PMID 20584310
- PLIN2 (perilipin 2): ExTRI2; PMID 34150026, 32103349
- BNIP1: ExTRI2; PMID 20068093
- HIF1A: ExTRI2 (7 up, 2 down); PMID 30093943, 23482783, 26967059, 30670058, 11359907, 26046764, 32707933, 32980776 and 3 more
- AURKA: ExTRI2; PMID 26854435
- ATG3: ExTRI2; PMID 25580621
- KITLG: ExTRI2; PMID 20053993
- MAP2K7: ExTRI2 (3 up, 1 down); PMID 29156708, 12709419, 17332141, 23505039
- ABCC10: ExTRI2; PMID 24937672
- PLA2G4A: ExTRI2; PMID 20211985
- PLK1: ExTRI2 (2 up, 1 down); PMID 19591537, 22517885, 24947820
- MALAT1: ExTRI2; PMID 32708561
- LCN1: ExTRI2; PMID 31424267
- NPM1: ExTRI2 (2 up, 2 down); PMID 28454407, 23489260
- SOD1: ExTRI2 (2 up, 0 down); PMID 24248545, 31222103
- EPCAM: ExTRI2; PMID 18794096, 31545416
- PPARGC1B: ExTRI2 (4 up, 0 down); PMID 26602383, 22014575
- CDC25A: ExTRI2 (5 up, 1 down); PMID 19406993, 23730206, 34275890
- ALDH1A3: ExTRI2; PMID 31545416
- PFKFB3: ExTRI2 (3 up, 0 down); PMID 27613609
- IGF1R: ExTRI2 (3 up, 1 down); PMID 30128822, 23117852, 25785189, 28349238, 37437225, 26905033, 20104520, 25013431 and 3 more
- ILK: ExTRI2; PMID 9708797
- AR: ExTRI2 (17 up, 6 down); PMID 26936914, 19491261, 15755991, 27494865, 10318905, 16740710, 19011039, 27426262 and 18 more
- SDHB: ExTRI2; PMID 23888270
- TNFRSF10A: ExTRI2; PMID 16023111
- NR1I3 (nuclear receptor subfamily 1 group I member 3): ExTRI2; PMID 33632893
- DEK (DEK proto-oncogene): ExTRI2; PMID 30104710
- SLK: ExTRI2 (3 up, 0 down); PMID 32393835, 19525980
- IRAK1: ExTRI2; PMID 31111958
- SQLE: ExTRI2; PMID 33664822
- BCAR1: ExTRI2; PMID 26716506
- PREX1: ExTRI2 (3 up, 0 down); PMID 28698809
- ATG7: ExTRI2; PMID 25580621
- H6PD: ExTRI2 (3 up, 0 down); PMID 29682102, 23507704
- CDH2: ExTRI2 (2 up, 1 down); PMID 33907567, 34634565, 34850767
- KRT19: ExTRI2 (8 up, 0 down); PMID 25342465, 25867356, 15825149, 15651188, 28008968
- MIF: ExTRI2; PMID 24384723, 23243616
- NOS2: ExTRI2; PMID 19653277
- CXCR2: ExTRI2; PMID 30233217
- RPS6KA2: ExTRI2; PMID 18824559
- ITGB3: ExTRI2; PMID 21996747
- CXCL10: ExTRI2 (3 up, 0 down); PMID 10805374
- FN1: ExTRI2; PMID 25743092
- MAP3K4: ExTRI2; PMID 24036211
- CD24: ExTRI2 (2 up, 1 down); PMID 24754246, 24167614, 22992620
- SCD: ExTRI2 (4 up, 0 down); PMID 36471172
- SHARPIN: ExTRI2; PMID 25992689
- TNFSF10: ExTRI2; PMID 17512128
- SOX2: ExTRI2 (6 up, 1 down); PMID 33795719, 36687526, 22511343, 35430770
- WT1: ExTRI2 (4 up, 0 down); PMID 15674342
- SACK1A: ExTRI2; PMID 28463969
- TGFB1I1: ExTRI2; PMID 29348458
- TUBB3: ExTRI2; PMID 32848091, 20673976
- CREB1: ExTRI2 (6 up, 0 down); PMID 24025972, 27409833, 36778430, 37669313, 27535706
- PTPA: ExTRI2 (5 up, 0 down); PMID 8626139, 19360341, 20558158
- POSTN: ExTRI2; PMID 34809697
- MAPK14: ExTRI2 (3 up, 2 down); PMID 32989258, 20944115, 29894706, 16797938, 37560002, 32848211
- CCND1: ExTRI2 (34 up, 4 down); PMID 17483350, 22503980, 23856074, 11884607, 20876300, 14724581, 15868442, 19443706 and 36 more
- MUC1: ExTRI2 (4 up, 9 down); PMID 14737104, 12798775, 11410163, 16344070, 14563447, 25798840
- MSI1: SIGNOR (2 up, 0 down); PMID 20443831
- TYMP (thymidine phosphorylase): ExTRI2; PMID 10845553, 9832053
- PRR13: ExTRI2; PMID 27407097
- GNRH1: ExTRI2 (3 up, 0 down); PMID 11956173, 10453054, 10559400
- CTNNB1: ExTRI2 (6 up, 1 down); PMID 30714677, 30955235, 17420453, 19610068, 29286921, 28247034, 25422049, 23397229 and 2 more
- CNN3: ExTRI2; PMID 20840765
- DNAH8: ExTRI2; PMID 36328292
- CCL11: ExTRI2; PMID 33842876
- CD276: ExTRI2; PMID 31714284
- FNBP1: ExTRI2; PMID 32665637
- FSCN1: ExTRI2 (6 up, 0 down); PMID 11039904, 27535706
- WFDC2: ExTRI2; PMID 30004048
- ARF6: ExTRI2; PMID 29329590
- PGAP3: ExTRI2 (2 up, 0 down); PMID 37839361
- ESRRA: ExTRI2 (2 up, 0 down); PMID 22014575, 35359609, 37190810, 22574877
- TIMP1: ExTRI2; PMID 27032379, 23205744
- CHRNA2: ExTRI2; PMID 23199222, 7556067
- MIR215: ExTRI2; PMID 27752128
- TYRO3: ExTRI2; PMID 33052961
- ZFP36: ExTRI2 (3 up, 0 down); PMID 34535639
- PDP1: ExTRI2; PMID 21852536
- COXFA4L2: ExTRI2; PMID 34276814
- PLPP1: ExTRI2; PMID 14973552
- MIR342: ExTRI2; PMID 19432961
- ABCC5: ExTRI2 (2 up, 0 down); PMID 25467193
- ZSCAN18: ExTRI2; PMID 37223020
- MIR378A: ExTRI2; PMID 20889127, 33923732, 21242960
- CHAC1: ExTRI2; PMID 35729480
- CSN3: ExTRI2; PMID 7970700
- S100A4: ExTRI2 (2 up, 0 down); PMID 12517790, 26411365
- CAPNS1: ExTRI2; PMID 22377768
- RASEF: ExTRI2; PMID 30546460
- TGFB1: ExTRI2 (3 up, 1 down); PMID 22618884, 29209569, 12947087, 22015652, 34868360
- MET: ExTRI2; PMID 16685382, 21445634
- WNT3: ExTRI2; PMID 28337662
- ASAP3 (ArfGAP with SH3 domain, ankyrin repeat and PH domain 3): ExTRI2; PMID 31410024
- LDHA: ExTRI2 (7 up, 0 down); PMID 30093943, 19668225, 37079118, 36471172, 28218905, 26936618, 21498634
- RASSF3: ExTRI2; PMID 19148488
- AGR2: ExTRI2 (2 up, 0 down); PMID 28238761
- MIR203A: ExTRI2; PMID 28509576
- PCNA: ExTRI2 (2 up, 1 down); PMID 21573666, 24072219, 20459769
- CREB3L1: ExTRI2 (2 up, 0 down); PMID 26810754, 35802566
- IL6 (interleukin 6): ExTRI2 (4 up, 0 down); PMID 36142285, 23196063, 26600084, 21518778, 27550449
- UCP2: ExTRI2; PMID 24142693, 34146128
- STAT5A (signal transducer and activator of transcription 5A): ExTRI2 (2 up, 0 down); PMID 26375550, 22892392, 23369183
- FGFR4: ExTRI2; PMID 35562334
- SETD7: ExTRI2; PMID 36551516
- EGR1: ExTRI2; PMID 33840159
- HSF1: ExTRI2 (7 up, 0 down); PMID 19668225, 24384723, 22586447, 24469056
- IL37: ExTRI2; PMID 34024810
- G3BP1: ExTRI2 (2 up, 0 down); PMID 11888885
- ODC1: ExTRI2; PMID 2572601
- IL12B: ExTRI2; PMID 22618884
- KLF4: ExTRI2; PMID 21750654
- CD63: ExTRI2; PMID 21674799
- PSMD3: ExTRI2; PMID 31013812
- HRAS: ExTRI2 (3 up, 0 down); PMID 28247034, 9563885, 20043086
- GPER1: ExTRI2 (6 up, 1 down); PMID 22425775, 22576740, 17638621, 22468845, 27822058
- RPS6KA1: ExTRI2; PMID 4233540
- SMURF1: ExTRI2; PMID 24241683
- TYK2: ExTRI2; PMID 12204892
- PLCG1: ExTRI2; PMID 26375550, 12354693
- VCL: ExTRI2; PMID 20840765
- ERBB4: ExTRI2 (5 up, 0 down); PMID 22912742, 9556621, 25590338, 25140053, 16978839, 8524214
- STOM: ExTRI2; PMID 27577936
- ATG16L1: ExTRI2; PMID 25580621
- SMAD7: ExTRI2 (6 up, 1 down); PMID 12947087, 15661223, 16951165
- F11R: ExTRI2 (2 up, 1 down); PMID 36782375, 30458861, 30312728, 33805812, 22751120
- MZF1: ExTRI2 (2 up, 0 down); PMID 29396433, 29510992, 30622337
- IKBKB: ExTRI2 (2 up, 0 down); PMID 15021910, 30585254
- ARHGAP11B: ExTRI2; PMID 38046902
- GAB2: ExTRI2 (2 up, 0 down); PMID 19881546, 28722233, 17310989
- SLC2A4: ExTRI2 (2 up, 0 down); PMID 27293993, 36069931
- MTA1: ExTRI2 (2 up, 1 down); PMID 28288133, 12167865, 21445634, 16685382, 23397229
- ARHGAP31: ExTRI2; PMID 37552602
- TSSC4 (tumor suppressing subtransferable candidate 4): ExTRI2; PMID 34530675
- PTK2: ExTRI2 (11 up, 0 down); PMID 21483099, 22892392, 27286256, 24256316, 27882385, 33474679, 16769082, 27535706 and 4 more
- SRC (SRC proto-oncogene, non-receptor tyrosine kinase): ExTRI2 (16 up, 1 down); PMID 15753384, 11312300, 17585413, 9685399, 33474679, 9735325, 27882385, 27535706 and 8 more
- MNX1 (motor neuron and pancreas homeobox 1): ExTRI2; PMID 38203393, 30368216
- EEF1A2: ExTRI2; PMID 11104760
- NOTCH3: ExTRI2, SIGNOR (3 up, 0 down); PMID 21743488
- TXK: ExTRI2 (2 up, 0 down); PMID 12966413, 11774167, 9337347
- SNHG7: ExTRI2; PMID 37060825, 33116871
- CNR2: ExTRI2; PMID 25855725, 20649976
- SLC16A3: ExTRI2; PMID 25965974
- BMI1: ExTRI2; PMID 31550723
- HS3ST3A1 (heparan sulfate-glucosamine 3-sulfotransferase 3A1): ExTRI2; PMID 27041583
- FST: ExTRI2; PMID 28583174
- E2F3: ExTRI2; PMID 24276244
- PTPRE: ExTRI2 (2 up, 0 down); PMID 18093973, 10602512
- SLC44A4: ExTRI2; PMID 36332788
- RNF126: ExTRI2; PMID 36563124
- ANXA1: ExTRI2 (2 up, 0 down); PMID 33276477, 27172896, 26137966
- GALNT7: ExTRI2; PMID 37947928
- TRIP10: ExTRI2; PMID 25203208
- IL1B: ExTRI2 (2 up, 0 down); PMID 17003495, 26202361, 36674955
- CCT2: ExTRI2; PMID 33869000
- RUNX2: ExTRI2; PMID 29285799
- HDAC6: ExTRI2 (2 up, 0 down); PMID 21044318
- CUL5: ExTRI2; PMID 33412308
- CXCL12: ExTRI2 (2 up, 0 down); PMID 28255115, 22314082
- BTF3P11: ExTRI2; PMID 29285799
- CD44: ExTRI2 (2 up, 0 down); PMID 8649770, 33396024, 17911008, 9815853, 25971596, 32986353
- MIAT: ExTRI2; PMID 29345338
- TRPV6 (transient receptor potential cation channel subfamily V member 6): ExTRI2; PMID 22807578
- SPATA2 (spermatogenesis associated 2): ExTRI2; PMID 36332788
- MYT1: ExTRI2 (2 up, 0 down); PMID 28335434
- ABCC3: ExTRI2 (4 up, 0 down); PMID 22585709

Regulator: ERBB2 (erb-b2 receptor tyrosine kinase 2)
